# Thr_leader regulon

Organism: Shewanella amazonensis SB2B
Source: RegPrecise 3
Regulator type: RNA regulatory element
Size: 3 genes in 1 operons
Method: comparative genomics reconstruction; positions are relative to the first gene's start codon

Regulated operons:
Operon thrA-thrB-thrC
  Element: CGCAGTAGTAACCAC... at -151 (score 36.7)
  thrA (Sama_0905): Aspartokinase (EC 2.7.2.4) / Homoserine dehydrogenase (EC 1.1.1.3)
  thrB (Sama_0906): Homoserine kinase (EC 2.7.1.39)
  thrC (Sama_0907): Threonine synthase (EC 4.2.3.1)

Biological process: Threonine biosynthesis
Regulator family: RF00506
Regulog: Thr_leader - Shewanellaceae
